Curated chemical-gene interactions, Comparative Toxicogenomics Database
Organism: Homo sapiens

Effects on cell and tissue processes:
- the compound inhibits the reaction [obeticholic acid results in increased apoptotic process], in Hepatocytes, Cells, Cultured (PMID 35267068)
- the compound inhibits the reaction [obeticholic acid results in increased apoptotic process], in Hep G2 Cells (PMID 35267068)
- the compound inhibits the reaction [PX-102 results in increased apoptotic process], in Hepatocytes, Cells, Cultured (PMID 35267068)
- the compound inhibits the reaction [PX-102 results in increased apoptotic process], in Hep G2 Cells (PMID 35267068)

Compound: 3-(2-(2-tert-butylphenylaminooxalyl)aminopropionylamino)-4-oxo-5-(2,3,5,6-tetrafluorophenoxy)pentanoic acid (MeSH C487112)
